superpathway of NAD biosynthesis

Organism: Saccharomyces cerevisiae S288C
Source: YeastPathways SGD 22.5

Identifier: PWY3O-4158
Pathway class: NAD Biosynthesis
Sub-pathways: nicotinate riboside salvage pathway I; nicotinate riboside salvage pathway II; NAD salvage pathway IV (from nicotinamide riboside); nicotinamide riboside salvage pathway II; NAD salvage pathway V (PNC V cycle); NAD de novo biosynthesis II (from tryptophan)
References: PMID 15137942

Summary:
Nicotinamide adenine dinucleotide (NAD) is an essential cofactor for cellular redox reactions and energy metabolism. NAD also has been shown to be an important substrate in a variety of biological processes, including transcriptional regulation, DNA repair, calcium-dependent signaling pathways, calorie-restriction-mediated life-span extension and age-associated diseases [PMID 12736687, 12648681]. NAD appears to affect these processes by regulating the Sir2p family of NAD-dependent deacetylases (Sirtuins) [PMID 12648681]. 

There are a number of pathways for NAD biosynthesis. In yeast and most other organisms, the two major pathways are de novo synthesis of NAD (the de novo pathway) and regeneration of NAD from its nicotinamide degradation products (the NAD salvage pathway) [PMID 12972620, 12648681]. NAD is synthesized de novo from tryptophan via kynurenine [PMID 12972620]. In this pathway tryptophan is converted to nicotinic acid mononucleotide (NAMN) in 6 enzymatic steps (catalyzed by Bna1-2p, and Bna4-7p) and one non-enzymatic step [PMID 12972620]. At NAMN the de novo pathway converges with the NAD salvage pathway and the last two steps to NAD are shared [PMID 12972620, 12648681]. In the yeast NAD salvage pathway, the vitamin precursors nicotinamide and nicotinic acid are converted to NAMN, the point of convergence with the de novo pathway [PMID 12648681]. The steps from nicotinic acid to NAD were elucidated by Preiss and Handler and are sometimes referred to as the Preiss-Handler pathway [PMID 13416279, 13563526]. Yeast can also import extracellular nicotinic acid into the cell by the permease Tna1p and then convert it into NAD via the Preiss-Handler pathway [PMID 12648681].

There are four additional pathways for synthesizing NAD in yeast: two salvage pathways from the vitamin precursor nicotinamide riboside (NR) and two salvage pathways from nicotinic acid riboside (NaR) [PMID 15137942, 17482543, 17914902]. Three of these salvage pathways converge first with the NAD salvage pathway and then with the de novo pathway, while the fourth, the NR salvage pathway I, is independent of both of these pathways. In the NR salvage pathway I, NR is phosphorylated to nicotinamide mononucleotide by the kinase Nrk1p, and then adenylated to NAD by Nma1p or Nma2p [PMID 15137942]. Bacteria such as Haemophilus influenza that lack the enzymes of the de novo and Preiss-Handler pathway can synthesize NAD from NR and nicotinamide mononucleotide as well [PMID 15137942]. Humans also appear to have this NR salvage pathway [PMID 15137942]. Yeast have a second NR salvage pathway (NR salvage pathway II) that is independent of Nrk1p; in NR salvage pathway II NR is split into a ribosyl product and nicotinamide, which is subsequently converted to NAD via enzymes of the NAD salvage pathway and de novo pathway [PMID 17482543]. The initial steps in the two NaR salvage pathways are similar to those of the NR salvage pathways and are catalyzed by the same enzymes; Nrk1p catalyzes the first step in the NR and NaR salvage pathways I and Urh1p and Pnp1p catalyze the first steps of the NR and NaR salvage pathways II [PMID 17914902].

Reactions in order:
[nicotinamide riboside salvage pathway II]
1. 1-(β-D ribofuranosyl)nicotinamide + H2O => D-ribofuranose + nicotinamide + H+ (EC 3.2.2.3; RXN-8441)
   enzyme: nicotinamide ribose nucleosidase, encoded by URH1 (YDR400W); evidence: experimental, PMID 17482543
2. 1-(β-D ribofuranosyl)nicotinamide + phosphate => nicotinamide + α-D-ribose-1-phosphate + H+ (EC 2.4.2; RXN0-7092)
[nicotinate riboside salvage pathway I]
3. β-D-ribosylnicotinate + ATP => H+ + β-nicotinate D-ribonucleotide + ADP (EC 2.7.1.173; RXN-8443)
   enzyme: nicotinate riboside kinase, encoded by NRK1 (YNL129W); evidence: experimental, PMID 17914902. Note: The activity was inferred in yeast from in vivoassays performed with assorted mutants in different enzymes involved in NAD+ biosynthesis. Purified human homologs were shown to catalyze the reaction in vitro [PMID 17914902].
[nicotinate riboside salvage pathway II]
4. reaction without a stored equation (RXN3O-205)
5. reaction without a stored equation (RXN3O-214)
[NAD salvage pathway V (PNC V cycle)]
6. a [histone]-N6-acetyl-L-lysine + NAD+ + H2O => a [histone]-L-lysine + 2''-O-acetyl-ADP-ribose + nicotinamide (EC 2.3.1.286; RXN-15025)
   enzyme: protein acetyllysine N-acetyltransferase, encoded by SIR2 (YDL042C)
   enzyme: histone acetyllysine N-acetyltransferase, encoded by HST4 (YDR191W), HST3 (YOR025W), HST2 (YPL015C)
   follows step 10
7. nicotinamide + H2O => ammonium + nicotinate (EC 3.5.1.19; NICOTINAMID-RXN)
   enzyme: nicotinamidase, encoded by PNC1 (YGL037C); inhibited by ADP (noncompetitive), NAD+ (competitive), β-nicotinamide D-ribonucleotide (competitive), ADP-D-ribose (noncompetitive); Km nicotinamide 5.7 µM; evidence: experimental, PMID 4326215, 11816029
   enzyme: amidase, encoded by AMD2 (YDR242W)
8. nicotinate + 5-phospho-α-D-ribose 1-diphosphate + ATP + H2O => β-nicotinate D-ribonucleotide + diphosphate + ADP + phosphate (EC 6.3.4.21; NICOTINATEPRIBOSYLTRANS-RXN)
   enzyme: nicotinate phosphoribosyl transferase, encoded by NPT1 (YOR209C)
9. β-nicotinate D-ribonucleotide + ATP + H+ => diphosphate + nicotinate adenine dinucleotide (EC 2.7.7.18; NICONUCADENYLYLTRAN-RXN)
   enzyme: nicotinate nucleotide adenylyltransferase, encoded by NMA2 (YGR010W)
   enzyme: nicotinate nucleotide adenylyltransferase, encoded by NMA1 (YLR328W); activated by Ni2+; inhibited by Hg2+; Km β-nicotinate D-ribonucleotide 5000 µM, ATP 110 µM; evidence: experimental, PMID 3013296
10. ATP + nicotinate adenine dinucleotide + L-glutamine + H2O => H+ + L-glutamate + AMP + diphosphate + NAD+ (EC 6.3.5.1; NAD-SYNTH-GLN-RXN)
   enzyme: glutamine-dependent NAD synthase, encoded by QNS1 (YHR074W); evidence: experimental, PMID 4340699. Note: The glutamine-dependent NAD synthetase was purified to homogeneity from Saccharomyces cerevisiea and characterized in terms of physico-chemical and kinetic properties [PMID 4340699].
[NAD salvage pathway IV (from nicotinamide riboside)]
11. 1-(β-D ribofuranosyl)nicotinamide + ATP => H+ + β-nicotinamide D-ribonucleotide + ADP (EC 2.7.1.22; RIBOSYLNICOTINAMIDE-KINASE-RXN)
   enzyme: nicotinamide riboside kinase, encoded by NRK1 (YNL129W); evidence: experimental, PMID 15137942
12. H+ + β-nicotinamide D-ribonucleotide + ATP => NAD+ + diphosphate (EC 2.7.7.1; 2.7.7.1-RXN)
   enzyme: nicotinamide-nucleotide adenylyltransferase, encoded by POF1 (YCL047C)
   enzyme: nicotinamide mononucleotide adenylyltransferase, encoded by NMA2 (YGR010W); evidence: experimental, PMID 11884393
   enzyme: nicotinamide mononucleotide adenylyltransferase, encoded by NMA1 (YLR328W); Km ATP 110 µM, β-nicotinamide D-ribonucleotide 0.00019 µM; evidence: experimental, PMID 10428462
[L-tryptophan degradation to 2-amino-3-carboxymuconate semialdehyde]
13. L-tryptophan + oxygen => N-formylkynurenine (EC 1.13.11.11, 1.13.11.52; RXN-8665)
   enzyme: tryptophan 2,3-dioxygenase, encoded by BNA2 (YJR078W); evidence: computational, PMID 12062417
14. H2O + N-formylkynurenine => L-kynurenine + formate + H+ (EC 3.5.1.9; ARYLFORMAMIDASE-RXN)
   enzyme: Arylformamidase, encoded by BNA7 (YDR428C)
   enzyme: arylformamidase, encoded by BNA3 (YJL060W); evidence: computational, PMID 12062417
15. L-kynurenine + oxygen + NADPH + H+ => H2O + NADP+ + 3-hydroxy-L-kynurenine (EC 1.14.13.9; KYNURENINE-3-MONOOXYGENASE-RXN)
   enzyme: kynurenine 3-monooxygenase, encoded by BNA4 (YBL098W); evidence: computational, PMID 12062417
16. 3-hydroxy-L-kynurenine + H2O => H+ + 3-hydroxyanthranilate + L-alanine (EC 3.7.1.3; 3-HYDROXY-KYNURENINASE-RXN)
   enzyme: kynureninase, encoded by BNA5 (YLR231C); evidence: experimental, PMID 12062417
17. oxygen + 3-hydroxyanthranilate => aminocarboxymuconate semialdehyde (EC 1.13.11.6; 1.13.11.6-RXN)
   enzyme: 3-hydroxyanthranilate 3,4-dioxygenase, encoded by BNA1 (YJR025C); evidence: experimental, PMID 9539135
[NAD biosynthesis from 2-amino-3-carboxymuconate semialdehyde]
18. aminocarboxymuconate semialdehyde => quinolinate + H2O + H+ (RXN-5721; spontaneous)
19. 5-phospho-α-D-ribose 1-diphosphate + quinolinate + 2 H+ => CO2 + diphosphate + β-nicotinate D-ribonucleotide (EC 2.4.2.19; QUINOPRIBOTRANS-RXN)
   enzyme: quinolinate phosphoribosyl transferase (decarboxylating), encoded by BNA6 (YFR047C); evidence: experimental, PMID 12062417

Genes (21): URH1, NRK1, SIR2, HST4, HST3, HST2, PNC1, AMD2, NPT1, NMA2, NMA1, QNS1, POF1, BNA2, BNA7, BNA3, BNA4, BNA5, BNA1, BNA6, PNP1
